Pathway figure: Targeting the PI3K/Akt/mTOR Pathway in Hepatocellular Carcinoma
Paper: Targeting the PI3K/Akt/mTOR Pathway in Hepatocellular Carcinoma. Eun Jin Sun, et al. Biomedicines. 2021 Nov;9(11):1639. PMC8615614, F1
Automatic matches of the figure's words to Homo sapiens gene names (unchecked): PTEN, MDM2, TSC2, TSC1, RHEB, GSK3A, GSK3B

Caption: Schematic overview of the major components of the PI3K/Akt/mTOR signaling pathway. Activation of RTK by a ligand in turn activates PI3K, PDK1, and Akt, which regulates downstream effectors including FOXO, mTORC1, mTORC2, CREB, GSK-3α, and GSK-3β. Abbreviations: RTK—receptor tyrosine kinase; PI3K—phosphatidylinositol 3-kinase; PIP3—phosphatidylinositol-3,4,5-triphosphate; PDK1—3-phosphoinositide dependent protein kinase 1; Akt—Akt, protein kinase B; TSC1/2—tuberous sclerosis complex subunit 1/2; Rheb—Ras homolog mTORC1 binding; mTOR—mammalian target of rapamycin; GSK-3—glycogen synthase kinase-3; c-Myc—cellular Myc; HIF-1α—hypoxia inducible transcription factors 1α; SREBP-1c—sterol regulatory element binding protein-1c; CREB—cAMP-response element-binding protein; FOXO—forkhead box O protein; AMPK—adenosine monophosphate-activated protein kinase; MDM2—murine double minute 2; NF-κB—nuclear factor kappa-light-chain-enhancer of activated B cells; PTEN—phosphatase and tensin homolog. Blue line: positive regulation; Red line: negative regulation.
